# SO0072 regulon

Organism: Shewanella amazonensis SB2B
Source: RegPrecise 3
Regulator type: Transcription factor
Regulation mode: repressor
Size: 7 genes in 2 operons
Method: comparative genomics reconstruction; positions are relative to the first gene's start codon

Regulated operons:
Operon SO0072-SO0073-SO0074
  Site: TGTATCAATGTATTAATACA at -34 (score 7.1)
  SO0072 (Sama_3574): Transcriptional regulator, GntR family, YtrA subfamily
  SO0073 (Sama_3573): ABC transporter, ATP-binding protein
  SO0074 (Sama_3572): ABC transporter permease protein
Operon PF00561-COG4555-COG1668-SO0068
  Sites: TGAATCACTGTATTAATACA at -83 (score 6.1); TGTATTAATACATTGATACA at -75 (score 7.1)
  PF00561 (Sama_3575): Hydrolase, alpha/beta hydrolase fold family
  COG4555 (Sama_3576): Putative ABC-type Na+ transport system, ATPase component
  COG1668 (Sama_3577): Predicted ABC-type Na+ efflux pump, permease component
  SO0068 (Sama_3578): hypothetical protein

Biological process: Hypothetical ABC transporter
Regulator family: GntR/Others
Regulator locus tag: Sama_3574
Regulog: SO0072 - Shewanellaceae
